[Xanthine oxidase]
KEGG compound C02756

[Reactions]
  [Xanthine dehydrogenase] + Glutathione disulfide <=> [Xanthine oxidase] + 2 Glutathione (R04039, EC 1.8.4.7)

[Comment]
  oxidized form of xanthine dehydrogenase/oxidase [EC:1.17.1.4 1.17.3.2]

[Cross-references]
  CAS: 9002-17-9
  PubChem: 5713
